nicotinamidase
KEGG ortholog K28925
Symbol: NIC1
EC: 3.5.1.19

Reactions catalysed:
* Nicotinamide + H2O <=> Nicotinate + Ammonia (R01268)

Pathways:
* Nicotinate and nicotinamide metabolism (map00760)
* Metabolic pathways (map01100)
* Biosynthesis of cofactors (map01240)

Functional classification:
* Enzymes > 3. Hydrolases > 3.5  Acting on carbon-nitrogen bonds, other than peptide bonds > 3.5.1  In linear amides > 3.5.1.19  nicotinamidase

Genes in model organisms:
* Arabidopsis thaliana (thale cress): NIC1
* Oryza sativa japonica (Japanese rice): 4329929

Cross-references:
* GO: 0008936

References:
* Wang G and Pichersky E. Nicotinamidase participates in the salvage pathway of NAD biosynthesis in Arabidopsis. Plant J 49:1020-9 (2007) PMID:17335512
